hypothetical protein (PA2410)

Organism: Pseudomonas aeruginosa PAO1
Location: Unknown
General function: metal ion transport
Specific function: metal ion binding